# HSD3B7 deficiency
KEGG variant 80270v1, Homo sapiens
Type: Loss of function
Gene: HSD3B7  3 beta-hydroxysteroid dehydrogenase type 7 isoform a

## Variations
- mutations; OmimVar: 607764

## Networks
- Bile acid biosynthesis (nt06022)

## Diseases
- Congenital bile acid synthesis defect (H00628)

## References
- Cheng JB et al. Molecular genetics of 3beta-hydroxy-Delta5-C27-steroid oxidoreductase deficiency in 16 patients with loss of bile acid synthesis and liver disease. J Clin Endocrinol Metab 88:1833-41 (2003) PMID:12679481
